Sars1 (MGI:MGI:102809)
Organism: Mus musculus
Type: Gene Ontology causal activity model

Annotated activities:
- Sars1 has serine-tRNA ligase activity [direct assay: PMID 1918033]
Other statements:
- Sars1 (located in cytosol) [direct assay: PMID 1918033]